Compound: Tritriacontane
KEGG compound C08393
Also called: n-Tritriacontane

Properties:
Formula: C33H68
Exact mass: 464.5321
Mol weight: 464.89

Classification:
Lipids > FA  Fatty acyls > FA11 Hydrocarbons

Cross-references:
CAS: 630-05-7
PubChem: 10589
LIPIDMAPS: LMFA11000590
KNApSAcK: C00001270
NIKKAJI: J122.868D
